Relations of Homo sapiens SLC25A5 in PhosphoSitePlus, through Pathway Commons

SLC25A5 has its phosphorylation controlled by PAK2 [PMID 32194820].